Reaction: 1,2-Diacyl-sn-glycerol(16:0/20:5(5Z,8Z,11Z,14Z,17Z)) + Phosphatidylethanolamine(22:6(4Z,7Z,10Z,13Z,16Z,19Z)/22:6(4Z,7Z,10Z,13Z,16Z,19Z)) = 1-22:6(4Z,7Z,10Z,13Z,16Z,19Z)-2-lysophosphatidylethanolamine + Triacylglycerol (16:0/20:5(5Z,8Z,11Z,14Z,17Z)/22:6(4Z,7Z,10Z,13Z,16Z,19Z))
Not balanced or not checked.

The same reaction in each source database:
- BiGG: 1-22:6(4Z,7Z,10Z,13Z,16Z,19Z)-2-lysophosphatidylethanolamine + Triacylglycerol (16:0/20:5(5Z,8Z,11Z,14Z,17Z)/22:6(4Z,7Z,10Z,13Z,16Z,19Z)) = 1,2-Diacyl-sn-glycerol(16:0/20:5(5Z,8Z,11Z,14Z,17Z)) + Phosphatidylethanolamine(22:6(4Z,7Z,10Z,13Z,16Z,19Z)/22:6(4Z,7Z,10Z,13Z,16Z,19Z))

Names: Phospholipid: diacylglycerol acyltransferase (16:0/20:5(5Z,8Z,11Z,14Z,17Z)/22:6(4Z,7Z,10Z,13Z,16Z,19Z))

Source identifiers: BiGG PLDAGAT_PALM_EPA_DHA_PE_15_c
MetaNetX MNXR161913
